Kluyveromyces_marxianus-GEM: alpha-Linolenic acid metabolism
Organism: Kluyveromyces marxianus
6 reactions and 2 genes.

1. 3-hydroxy-OPC8-CoA[c]<=>H2O[c]+trans-2-enoyl-OPC8-CoA[c] (r_0416), EC 4.2.1.17, 4.2.1.74
   3-hydroxy-OPC8-CoA <=> H2O + trans-2-enoyl-OPC8-CoA  (cytoplasm)
   Genes: FOX2 [KLMA_70426]
   KEGG R07889

2. 3-hydroxy-OPC8-CoA[c]+NAD[c]<=>3-oxo-OPC8-CoA[c]+H+[c]+NADH[c] (r_0417), EC 1.1.1.35, 1.1.1.211
   3-hydroxy-OPC8-CoA + NAD <=> 3-oxo-OPC8-CoA + H+ + NADH  (cytoplasm)
   Genes: FOX2 [KLMA_70426] or KLMA_30357
   KEGG R07890

3. 3-hydroxy-OPC6-CoA[c]<=>H2O[c]+trans-2-enoyl-OPC6-CoA[c] (r_0418), EC 4.2.1.17, 4.2.1.74
   3-hydroxy-OPC6-CoA <=> H2O + trans-2-enoyl-OPC6-CoA  (cytoplasm)
   Genes: FOX2 [KLMA_70426]
   KEGG R07893

4. 3-hydroxy-OPC6-CoA[c]+NAD[c]<=>3-oxo-OPC6-CoA[c]+H+[c]+NADH[c] (r_0419), EC 1.1.1.35, 1.1.1.211
   3-hydroxy-OPC6-CoA + NAD <=> 3-oxo-OPC6-CoA + H+ + NADH  (cytoplasm)
   Genes: FOX2 [KLMA_70426] or KLMA_30357
   KEGG R07894

5. 3-hydroxy-OPC4-CoA[c]<=>H2O[c]+trans-2-enoyl-OPC4-CoA[c] (r_0420), EC 4.2.1.17, 4.2.1.74
   3-hydroxy-OPC4-CoA <=> H2O + trans-2-enoyl-OPC4-CoA  (cytoplasm)
   Genes: FOX2 [KLMA_70426]
   KEGG R07897

6. 3-hydroxy-OPC4-CoA[c]+NAD[c]<=>3-oxo-OPC4-CoA[c]+H+[c]+NADH[c] (r_0421), EC 1.1.1.35, 1.1.1.211
   3-hydroxy-OPC4-CoA + NAD <=> 3-oxo-OPC4-CoA + H+ + NADH  (cytoplasm)
   Genes: FOX2 [KLMA_70426] or KLMA_30357
   KEGG R07898

Genes: FOX2, KLMA_30357